Curated chemical-gene interactions, Comparative Toxicogenomics Database
Organism: Homo sapiens

The compound results in increased expression of mRNA:
- CYP1A1, CYP2C19, CYP2C8, CYP2C9, CYP2D6, CYP2E1, CYP3A4, CYP3A5, EPHX1, EPHX2, GSTM1 (PMID 20500019)
- IER3, LGALS1, RHOC, TIMP1 (PMID 22579512)
- CXCL8, TCF7 (PMID 14595851)
- CYP1B1 (PMID 27196671)
- NOS3 (PMID 15183461)

The compound results in increased expression of protein:
- BCL2, CXCL8, FOS, JUN, RAF1 (PMID 14595851)
- CCND1, CDK2, CYP19A1 (PMID 28803881)
- IL4 (PMID 12112628)
- NOS3 (PMID 15183461)

The compound analog binds to protein:
- MC1R, MC3R, MC4R, MC5R (PMID 11909711)

The compound results in decreased expression of mRNA:
- NDC80, PAH (PMID 22579512)
- FUS (PMID 14595851)

The compound results in decreased activity of protein:
- ABCB1 (PMID 19135510)
- CYP1A2 (PMID 15916432)

The compound affects the expression of protein:
- ACP2, BAX (PMID 28803881)

The compound results in increased activity of protein:
- AHR (PMID 17665671)

The compound results in decreased expression of protein:
- CCNA2 (PMID 28803881)

The compound analog results in decreased activity of protein:
- CYP1A2 (PMID 15916432)

The compound binds to protein:
- CYP2A13 (PMID 27137136)

Interactions in context:
- [the compound co-treated with anthracene co-treated with phenanthrene co-treated with pyrene] affects the expression of ACP2 protein (PMID 28803881)
- [acenaphthene co-treated with anthracene co-treated with 1,12-benzoperylene co-treated with 1,2,5,6-dibenzanthracene co-treated with fluorene co-treated with the compound co-treated with phenanthrene] results in increased activity of AHR protein (PMID 17665671)
- AHR protein affects the reaction [[the compound co-treated with phenanthrene co-treated with anthracene co-treated with fluoranthene co-treated with pyrene] results in decreased expression of AR protein] (PMID 30980910)
- AHR protein affects the reaction [[the compound co-treated with phenanthrene co-treated with anthracene co-treated with fluoranthene co-treated with pyrene] results in increased expression of ESR1 protein] (PMID 30980910)
- AHRR protein affects the reaction [[the compound co-treated with phenanthrene co-treated with anthracene co-treated with fluoranthene co-treated with pyrene] results in decreased expression of AHR protein] (PMID 30980910)
- [the compound co-treated with phenanthrene co-treated with anthracene co-treated with fluoranthene co-treated with pyrene] results in decreased expression of AHR protein (PMID 28710019, 30980910)
- the compound inhibits the reaction [Benzo(a)pyrene results in increased activity of AHR protein] (PMID 29502740)
- [phenanthrene co-treated with the compound] inhibits the reaction [Benzo(a)pyrene results in increased activity of AHR protein] (PMID 29502740)
- [pyrene co-treated with the compound] inhibits the reaction [Benzo(a)pyrene results in increased activity of AHR protein] (PMID 29502740)
- AHRR protein affects the reaction [[the compound co-treated with phenanthrene co-treated with anthracene co-treated with fluoranthene co-treated with pyrene] results in decreased expression of CYP1A1 protein] (PMID 30980910)
- [the compound co-treated with phenanthrene co-treated with anthracene co-treated with fluoranthene co-treated with pyrene] results in decreased expression of AHRR protein (PMID 28710019)
- [the compound co-treated with phenanthrene co-treated with anthracene co-treated with fluoranthene co-treated with pyrene] results in decreased expression of AR protein (PMID 30980910)
- [the compound co-treated with phenanthrene co-treated with anthracene co-treated with fluoranthene co-treated with pyrene] affects the expression of ARNT protein (PMID 28710019)
- [the compound co-treated with phenanthrene co-treated with anthracene co-treated with fluoranthene co-treated with pyrene] results in decreased expression of ARNT mRNA (PMID 28710019)
- [the compound co-treated with phenanthrene co-treated with anthracene co-treated with fluoranthene co-treated with pyrene] results in increased expression of ARNT mRNA (PMID 28710019)
- ASCL1 protein inhibits the reaction [the compound results in decreased expression of CYP2F2 mRNA] (PMID 20554700)
- ASCL1 protein inhibits the reaction [the compound results in decreased expression of SCGB1A1 protein] (PMID 20554700)
- ASCL1 protein inhibits the reaction [the compound results in increased expression of SYP protein] (PMID 20554700)
- [the compound co-treated with anthracene co-treated with phenanthrene co-treated with pyrene] affects the expression of BAX protein (PMID 28803881)
- [the compound co-treated with anthracene co-treated with phenanthrene co-treated with pyrene] results in increased expression of CASP3 protein (PMID 28803881)
- [the compound binds to pyrrolo(2,1-c)(1,4)benzodiazepine] which results in increased expression of CASP9 protein (PMID 21732540)
- [the compound co-treated with anthracene co-treated with phenanthrene co-treated with pyrene] results in decreased expression of CCNA2 protein (PMID 28803881)
- [the compound co-treated with anthracene co-treated with phenanthrene co-treated with pyrene] results in increased expression of CCND1 protein (PMID 28803881)
- [the compound co-treated with anthracene co-treated with phenanthrene co-treated with pyrene] results in increased expression of CDK2 protein (PMID 28803881)
- [the compound co-treated with phenanthrene co-treated with anthracene co-treated with fluoranthene co-treated with pyrene] affects the expression of COMT mRNA (PMID 28710019)
- [the compound co-treated with phenanthrene co-treated with anthracene co-treated with fluoranthene co-treated with pyrene] results in increased expression of and affects the activity of COMT protein (PMID 28710019)
- [the compound co-treated with anthracene co-treated with phenanthrene co-treated with pyrene] affects the expression of CYP19A1 protein (PMID 28803881)
- [the compound co-treated with acenaphthene co-treated with 2-methylnaphthalene co-treated with 1-methylnaphthalene co-treated with Fluorine co-treated with phenanthrene] results in increased expression of CYP1A1 mRNA (PMID 38673911)
- [the compound co-treated with phenanthrene co-treated with anthracene co-treated with fluoranthene co-treated with pyrene] affects the expression of CYP1A1 mRNA (PMID 28710019)
- [the compound co-treated with phenanthrene co-treated with anthracene co-treated with fluoranthene co-treated with pyrene] affects the expression of CYP1A1 protein (PMID 28710019)
- [the compound co-treated with phenanthrene co-treated with anthracene co-treated with fluoranthene co-treated with pyrene] results in decreased expression of CYP1A1 protein (PMID 30980910)
- the compound inhibits the reaction [CYP1A2 protein results in increased chemical synthesis of 2-hydroxyestradiol] (PMID 16790556)
- the compound inhibits the reaction [CYP1A2 protein results in increased metabolism of Estradiol] (PMID 16790556)
- the compound binds to and results in decreased activity of CYP1B1 protein (PMID 19563207)
- [the compound co-treated with acenaphthene co-treated with 2-methylnaphthalene co-treated with 1-methylnaphthalene co-treated with Fluorine co-treated with phenanthrene] results in increased expression of CYP1B1 mRNA (PMID 38673911)
- CYP2A13 protein results in increased metabolism of the compound (PMID 28599267)
- CYP2A13 protein results in increased oxidation of the compound (PMID 27137136)
- [CYP2A13 protein results in increased oxidation of the compound] which results in increased abundance of 1-naphthol (PMID 27137136)
- CYP2F1 protein affects the reaction [CYP2A13 protein results in increased metabolism of the compound] (PMID 28599267)
- [CYP2F1 protein co-treated with CYP2A13 protein] results in increased metabolism of the compound (PMID 28599267)
- CYP2A6 protein results in increased oxidation of the compound (PMID 27137136)
- [CYP2A6 protein results in increased oxidation of the compound] which results in increased abundance of 1-naphthol (PMID 27137136)
- [FGF7 protein modified form results in decreased expression of CYP2F2 mRNA] which results in decreased susceptibility to the compound (PMID 18385170)
- CYP2S1 protein affects the metabolism of the compound (PMID 16054184)
- [the compound co-treated with phenanthrene co-treated with anthracene co-treated with fluoranthene co-treated with pyrene] results in increased expression of ESR1 protein (PMID 30980910)
- the compound analog binds to and results in decreased activity of GCGR protein (PMID 16500101)
- [the compound co-treated with acenaphthene co-treated with 2-methylnaphthalene co-treated with 1-methylnaphthalene co-treated with Fluorine co-treated with phenanthrene] results in decreased expression of GSTA mRNA (PMID 38673911)
- [the compound co-treated with phenanthrene co-treated with anthracene co-treated with fluoranthene co-treated with pyrene] results in increased expression of NFKB2 protein (PMID 30980910)
- 1-(2-(3-(4-methoxyphenyl)propoxy)-4-methoxyphenylethyl)-1H-imidazole inhibits the reaction [the compound results in increased expression of NOS3 protein] (PMID 15183461)
- 1,2-bis(2-aminophenoxy)ethane N,N,N',N'-tetraacetic acid acetoxymethyl ester inhibits the reaction [the compound results in increased expression of NOS3 mRNA] (PMID 15183461)
- nickel chloride inhibits the reaction [the compound results in increased expression of NOS3 protein] (PMID 15183461)
- Proadifen inhibits the reaction [the compound results in increased expression of NOS3 protein] (PMID 15183461)
- [the compound binds to pyrrolo(2,1-c)(1,4)benzodiazepine] which results in increased expression of TP53 protein (PMID 21732540)

Effects on cell and tissue processes:
- [the compound co-treated with phenanthrene co-treated with anthracene co-treated with fluoranthene co-treated with pyrene] results in increased acid phosphatase activity, in Granulosa Cells, Cell Line, Transformed (PMID 28710019)
- [the compound co-treated with phenanthrene co-treated with anthracene co-treated with fluoranthene co-treated with pyrene] results in increased acid phosphatase activity, in Granulosa Cells, Cell Line, Tumor (PMID 28710019)
- the compound results in decreased ATP biosynthetic process, in Hepatocytes (PMID 24361489)
- the compound results in decreased ATP biosynthetic process, in Lung (PMID 24361489)
- [Benzo(a)pyrene co-treated with the compound co-treated with phenanthrene] results in increased cell death, in Hep G2 Cells (PMID 29502740)
- [Benzo(a)pyrene co-treated with the compound co-treated with pyrene co-treated with phenanthrene] results in increased cell death, in Hep G2 Cells (PMID 29502740)
- [Benzo(a)pyrene co-treated with the compound co-treated with pyrene] results in increased cell death, in Hep G2 Cells (PMID 29502740)
- [Benzo(a)pyrene co-treated with the compound] results in increased cell death, in Hep G2 Cells (PMID 29502740)
- [CYP2A13 protein co-treated with CYP2F1 protein] promotes the reaction [the compound results in increased cell death], in Lung, Epithelial Cells (PMID 28599267)
- [the compound co-treated with phenanthrene co-treated with anthracene co-treated with fluoranthene co-treated with pyrene] results in increased cell population proliferation, in Granulosa Cells, Cell Line, Transformed (PMID 28710019)
- the compound results in decreased cell population proliferation, in Hepatocytes (PMID 24361489)
- the compound results in decreased cell population proliferation, in Nasal Cavity, Epithelial Cells (PMID 24361489)
- the compound results in decreased glutathione biosynthetic process, in Hepatocytes (PMID 24361489)
- the compound results in decreased glutathione biosynthetic process, in Lung (PMID 24361489)
- the compound inhibits the reaction [Benzo(a)pyrene results in increased micronucleus organization], in Hep G2 Cells (PMID 29502740)
- [phenanthrene co-treated with the compound] inhibits the reaction [Benzo(a)pyrene results in increased micronucleus organization], in Hep G2 Cells (PMID 29502740)
- [pyrene co-treated with the compound] inhibits the reaction [Benzo(a)pyrene results in increased micronucleus organization], in Hep G2 Cells (PMID 29502740)
- [the compound co-treated with anthracene co-treated with phenanthrene co-treated with pyrene] results in increased negative regulation of estradiol secretion, in Placenta, Cell Line, Tumor (PMID 28803881)
- the compound results in increased negative regulation of progesterone secretion, in Placenta, Cell Line, Tumor (PMID 28803881)
- [the compound co-treated with anthracene co-treated with phenanthrene co-treated with pyrene] affects positive regulation of cellular metabolic process, in Placenta, Cell Line, Tumor (PMID 28803881)
- the compound results in increased positive regulation of cellular metabolic process, in Placenta, Cell Line, Tumor (PMID 28803881)
- the compound affects regulation of respiratory gaseous exchange, in Lung (PMID 25108490)

Compound: naphthalene (MeSH C031721)
